7-cyano-7-deazaguanine biosynthesis in Rhodopseudomonas palustris (strain BisA53)

Class: Purine metabolism

Member: 7-cyano-7-deazaguanine synthase, gene queC (RPE_2884), UniProt Q07ML3, EC 6.3.4.20
  7-carboxy-7-carbaguanine + NH4(+) + 2 ATP => 7-cyano-7-carbaguanine + 2 AMP + 2 diphosphate + 2 H(+) [RHEA:27982]
  7-carboxy-7-carbaguanine + ATP + H(+) => 7-carboxyadenylyl-7-carbaguanine + diphosphate [RHEA:85175]
  7-carboxyadenylyl-7-carbaguanine + NH4(+) => 7-amido-7-carbaguanine + AMP + 2 H(+) [RHEA:85179]
  7-amido-7-carbaguanine + ATP => 7-iminomethyladenylyl-7-carbaguanine + diphosphate [RHEA:85183]
  7-iminomethyladenylyl-7-carbaguanine => 7-cyano-7-carbaguanine + AMP + H(+) [RHEA:85187]
  Cofactors: Zn(2+)
  Evidence for the pathway: by sequence model
